Organism: Rattus norvegicus
Source: PhosphoSitePlus kinase-substrate dataset
Notation: residue and position, then seven residues on each side, with modifiable residues in lower case

Substrates (2):
- Acaca (acetyl-CoA carboxylase alpha): S1215 YGMTHVAsVSDVLLD in ACC_central (in vitro); S79 FHMRSsMsGLHLVKQ (in vitro); S1200 IPtLNRMsFASNLNH in ACC_central (in vitro)
- Kcnb1 (potassium voltage-gated channel subfamily B member 1): S444 ERAKRNGsIVsMNMK (in vivo, human kinase); S541 SKMAKTQsQPILNTK in Kv2channel (in vivo, human kinase)

Kinase: Prkaa2 (protein kinase AMP-activated catalytic subunit alpha 2)
